Reaction: H2O + Benzyloxycarbonyl-Leu-Arg-7-amino-4-methylcoumarin <-> Benzyloxycarbonyl-Leu-Arg + 7-Amino-4-methylcoumarin (SABIO-RK)

Plasmodium falciparum: Acting on peptide bonds (peptide hydrolases) (EC 3.4). Source: Independent intramolecular mediators of folding, activity, and inhibition for the Plasmodium falciparum cysteine protease falcipain-2 (PMID 14625277).
  - H2O + Benzyloxycarbonyl-Leu-Arg-7-amino-4-methylcoumarin => 7-Amino-4-methylcoumarin + Benzyloxycarbonyl-Leu-Arg; recombinant; pH 5.5, 22 °C; Km(Benzyloxycarbonyl-Leu-Arg-7-amino-4-methylcoumarin) 7.82e-06 M, kcat 0.95 s^-1, kcat/Km(Benzyloxycarbonyl-Leu-Arg-7-amino-4-methylcoumarin) 1.2e+05 M^-1 s^-1
  - Benzyloxycarbonyl-Leu-Arg-7-amino-4-methylcoumarin + H2O => 7-Amino-4-methylcoumarin + Benzyloxycarbonyl-Leu-Arg; recombinant; pH 5.5, 22 °C; Km(Benzyloxycarbonyl-Leu-Arg-7-amino-4-methylcoumarin) 6.09e-06 M, kcat/Km(Benzyloxycarbonyl-Leu-Arg-7-amino-4-methylcoumarin) 1.95e+05 M^-1 s^-1, kcat 1.2 s^-1
  - H2O + Benzyloxycarbonyl-Leu-Arg-7-amino-4-methylcoumarin => 7-Amino-4-methylcoumarin + Benzyloxycarbonyl-Leu-Arg; recombinant; pH 5.5, 22 °C; Km(Benzyloxycarbonyl-Leu-Arg-7-amino-4-methylcoumarin) 6.06e-06 M, kcat/Km(Benzyloxycarbonyl-Leu-Arg-7-amino-4-methylcoumarin) 1.58e+05 M^-1 s^-1, kcat 0.96 s^-1
  - Benzyloxycarbonyl-Leu-Arg-7-amino-4-methylcoumarin + H2O => Benzyloxycarbonyl-Leu-Arg + 7-Amino-4-methylcoumarin; recombinant; pH 5.5, 22 °C; Km(Benzyloxycarbonyl-Leu-Arg-7-amino-4-methylcoumarin) 6.86e-06 M, kcat/Km(Benzyloxycarbonyl-Leu-Arg-7-amino-4-methylcoumarin) 1.24e+05 M^-1 s^-1, kcat 0.85 s^-1
  - H2O + Benzyloxycarbonyl-Leu-Arg-7-amino-4-methylcoumarin => 7-Amino-4-methylcoumarin + Benzyloxycarbonyl-Leu-Arg; recombinant; pH 5.5, 22 °C; Km(Benzyloxycarbonyl-Leu-Arg-7-amino-4-methylcoumarin) 7.4e-06 M, kcat/Km(Benzyloxycarbonyl-Leu-Arg-7-amino-4-methylcoumarin) 1.26e+05 M^-1 s^-1, kcat 0.93 s^-1
  - H2O + Benzyloxycarbonyl-Leu-Arg-7-amino-4-methylcoumarin => Benzyloxycarbonyl-Leu-Arg + 7-Amino-4-methylcoumarin; recombinant; pH 5.5, 22 °C; kcat 1.1 s^-1, kcat/Km(Benzyloxycarbonyl-Leu-Arg-7-amino-4-methylcoumarin) 1.76e+05 M^-1 s^-1, Km(Benzyloxycarbonyl-Leu-Arg-7-amino-4-methylcoumarin) 6.1e-06 M
  - Benzyloxycarbonyl-Leu-Arg-7-amino-4-methylcoumarin + H2O => 7-Amino-4-methylcoumarin + Benzyloxycarbonyl-Leu-Arg; recombinant; pH 5.5, 22 °C; kcat 1.57 s^-1, Km(Benzyloxycarbonyl-Leu-Arg-7-amino-4-methylcoumarin) 8.6e-06 M, kcat/Km(Benzyloxycarbonyl-Leu-Arg-7-amino-4-methylcoumarin) 1.83e+05 M^-1 s^-1
  - H2O + Benzyloxycarbonyl-Leu-Arg-7-amino-4-methylcoumarin => 7-Amino-4-methylcoumarin + Benzyloxycarbonyl-Leu-Arg; recombinant; pH 5.5, 22 °C; kcat/Km(Benzyloxycarbonyl-Leu-Arg-7-amino-4-methylcoumarin) 1.68e+05 M^-1 s^-1, Km(Benzyloxycarbonyl-Leu-Arg-7-amino-4-methylcoumarin) 7.99e-06 M, kcat 1.34 s^-1
Plasmodium falciparum: Cysteine endopeptidases (EC 3.4.22), Q9N6S8. Source: Characterization of native and recombinant falcipain-2, a principal trophozoite cysteine protease and essential hemoglobinase of Plasmodium falciparum (PMID 10887194).
  - H2O + Benzyloxycarbonyl-Leu-Arg-7-amino-4-methylcoumarin => 7-Amino-4-methylcoumarin + Benzyloxycarbonyl-Leu-Arg; tissue trophozoite; pH 5.5, 37 °C; kcat 1.34 s^-1, Km(Benzyloxycarbonyl-Leu-Arg-7-amino-4-methylcoumarin) 6.35e-06 M, concentration(unknown compound) 6e-10 to 7e-10 M, kcat/Km(Benzyloxycarbonyl-Leu-Arg-7-amino-4-methylcoumarin) 2.1e+05 M^-1 s^-1
  - H2O + Benzyloxycarbonyl-Leu-Arg-7-amino-4-methylcoumarin => 7-Amino-4-methylcoumarin + Benzyloxycarbonyl-Leu-Arg; tissue trophozoite; recombinant; pH 5.5, 37 °C; concentration(unknown compound) 1.4e-09 M, kcat/Km(Benzyloxycarbonyl-Leu-Arg-7-amino-4-methylcoumarin) 1.06e+05 M^-1 s^-1, Km(Benzyloxycarbonyl-Leu-Arg-7-amino-4-methylcoumarin) 8.35e-06 M, kcat 0.884 s^-1
Plasmodium vinckei: Cysteine endopeptidases (EC 3.4.22), Q8WQM3. Source: Critical role of amino acid 23 in mediating activity and specificity of vinckepain-2, a papain-family cysteine protease of rodent malaria parasites (PMID 12169096).
  - H2O + Benzyloxycarbonyl-Leu-Arg-7-amino-4-methylcoumarin => 7-Amino-4-methylcoumarin + Benzyloxycarbonyl-Leu-Arg